EC 1.11.1.19: dye decolorizing peroxidase (BRENDA) (part 7 of 7)

Uchida, T.; Omura, I.; Umetsu, S.; Ishimori, K. Radical transfer but not heme distal residues is essential for pH dependence of dye-decolorizing activity of peroxidase from Vibrio cholerae (2021), J. Inorg. Biochem., 219, 111422 .
Organisms: Vibrio cholerae
Substrates and products: Reactive Blue 19 + H2O2 + H+ -> oxidized Reactive Blue 19 + H2O (i.e. disodium;1-amino-9,10-dioxo-4-[3-(2-sulfonatooxyethylsulfonyl)anilino]anthracene-2-sulfonate)
Cofactors: heme
KM: 0.00053 mM for Reactive Blue 19 (mutant enzyme D138V, at pH 6.5 and 25°C); 0.0029 mM for Reactive Blue 19 (mutant enzyme D138V, at pH 4.0 and 25°C); 0.03 mM for Reactive Blue 19 (wild type enzyme, at pH 4.5 and 25°C); 0.066 mM for Reactive Blue 19 (wild type enzyme, at pH 7.0 and 25°C)
kcat: 0.014 s-1 for Reactive Blue 19 (wild type enzyme, at pH 7.0 and 25°C); 0.17 s-1 for Reactive Blue 19 (mutant enzyme D138V, at pH 4.0 and 25°C); 0.47 s-1 for Reactive Blue 19 (mutant enzyme D138V, at pH 6.5 and 25°C); 2.3 s-1 for Reactive Blue 19 (wild type enzyme, at pH 4.5 and 25°C)
kcat/KM: 0.21 mM-1 s-1 for Reactive Blue 19 (wild type enzyme, at pH 7.0 and 25°C); 59 mM-1 s-1 for Reactive Blue 19 (mutant enzyme D138V, at pH 4.0 and 25°C); 77 mM-1 s-1 for Reactive Blue 19 (wild type enzyme, at pH 4.5 and 25°C); 890 mM-1 s-1 for Reactive Blue 19 (mutant enzyme D138V, at pH 6.5 and 25°C)
Variants: D138V (the mutant displays significantly increased activity at pH 6.5 as compared to the wild type enzyme); D144H (almost completely inactive); H178F (the mutant exhibits about 35% of wild type activity); H178W (inactive); H178Y (inactive); T278V (the mutant shows wild type activity)
pH optimum: 4.5
Cloning: expressed in Escherichia coli BL21(DE3) cells
Purification: HisTrap column chromatography and Superdex 200pg gel filtration
Names used: dye-decolorizing peroxidase; DyP

Cordas, C.M.; Nguyen, G.S.; Valerio, G.N.; Jonsson, M.; Soellner, K.; Aune, I.H.; Wentzel, A.; Moura, J.J.G. Discovery and characterization of a novel Dyp-type peroxidase from a marine actinobacterium isolated from Trondheim fjord, Norway (2022), J. Inorg. Biochem., 226, 111651 .
Organisms: Actinobacteria
Substrates and products: 2,2'-azino-bis(3-ethylbenzothiazoline-6-sulfonic acid) + H2O2 + H+ -> oxidized 2,2'-azino-bis(3-ethylbenzothiazoline-6-sulfonic acid) + H2O; 3-methylcatechol + H2O2 + H+ -> ?; caffeic acid + H2O2 + H+ -> ?; dopamine + H2O2 + H+ -> ?; ferulic acid + H2O2 + H+ -> ?; Reactive Black 5 + H2O2 + H+ -> oxidized Reactive Black 5 + H2O; Reactive Blue 19 + H2O2 + H+ -> oxidized Reactive Blue 19 + H2O (Remazol Brilliant Blue R); sinapic acid + H2O2 + H+ -> ?; tannic acid + H2O2 + H+ -> ?
pH optimum: 3-4
Temperature optimum: 25 °C
Names used: dye-decolorizing peroxidase; DyP

Habib, M.; Rozeboom, H.; Fraaije, M. Characterization of a new DyP-peroxidase from the alkaliphilic cellulomonad, Cellulomonas bogoriensis (2019), Molecules, 24, 1208 .
Organisms: Cellulomonas bogoriensis
Substrates and products: Acid Red 14 + H2O2 + H+ -> oxidized Acid Red 14 + H2O; Disperse Blue 1 + H2O2 + H+ -> oxidized Disperse Blue 1 + H2O; indigotetrasulfonate + H2O2 + H+ -> oxidized indigotetrasulfonate + H2O; Reactive Blue 19 + H2O2 + H+ -> oxidized Reactive Blue 19 + H2O (highest activity)
Cofactors: heme
KM: 0.011 mM for H2O2 (mutant enzyme E201D, with Reactive Blue 19 as cosubstrate, at pH 5.0, temperature not specified in the publication); 0.017 mM for Reactive Blue 19 (wild type enzyme, at pH 5.0, temperature not specified in the publication); 0.033 mM for H2O2 (wild type enzyme, with Reactive Blue 19 as cosubstrate, at pH 5.0, temperature not specified in the publication); 0.036 mM for Reactive Blue 19 (mutant enzyme E201D, at pH 5.0, temperature not specified in the publication)
kcat: 0.22 s-1 for Reactive Blue 19 (wild type enzyme, at pH 5.0, temperature not specified in the publication); 2.88 s-1 for Reactive Blue 19 (mutant enzyme E201D, at pH 5.0, temperature not specified in the publication)
kcat/KM: 13 mM-1 s-1 for Reactive Blue 19 (wild type enzyme, at pH 5.0, temperature not specified in the publication); 80 mM-1 s-1 for Reactive Blue 19 (mutant enzyme E201D, at pH 5.0, temperature not specified in the publication)
Variants: E201D (the mutant shows a significantly higher activity on several dyes when compared with the wild type enzyme and the activity of the mutant enzyme is almost 10fold greater than the wild type at pH 4.0)
Subunits: homodimer
pH optimum: 5
Thermal stability: 44.8 °C (melting temperature)
Crystal structure: sitting drop vapor diffusion method, using 20% (w/v) PEG300, 0.1 M Tris buffer pH 8.5, 5% PEG8000 and 10% (v/v) glycerol
Cloning: expressed in Escherichia coli NEB 10beta cells
Purification: Ni-Sepharose column chromatography, and Superdex 200 gel filtration
Names used: DyP; DyP-type peroxidase

Krahe, N.K.; Berger, R.G.; Ersoy, F. A DyP-Type peroxidase of Pleurotus sapidus with alkene cleaving activity (2020), Molecules, 25, 1536 .
Organisms: Pleurotus sapidus
Protein: A0A6H0MBW1
Substrates and products: (E)-methyl isoeugenol + H2O2 + H+ -> oxidized (E)-methyl isoeugenol + H2O; 2,2'-azino-bis(3-ethylbenzothiazoline-6-sulfonic acid) + H2O2 + H+ -> oxidized 2,2'-azino-bis(3-ethylbenzothiazoline-6-sulfonic acid) + H2O; alpha-methylstyrene + H2O2 + H+ -> oxidized alpha-methylstyrene + H2O; annatto + H2O2 + H+ -> oxidized annatto + H2O; beta-carotene + H2O2 + H+ -> oxidized beta-carotene + H2O; Mn2+ + H2O2 + H+ -> Mn3+ + 2 H2O; the enzyme lacks the typical activity towards anthraquinone dyes like Reactive Blue 19 and Reactive Black 5; trans-anethole + H2O2 + H+ -> 4-anisaldehyde + H2O
Cofactors: heme
Metals and ions: Mn2+ (highest activity in the presence of 25 mM Mn2+. The enzyme activity rises with increasing Mn2+ concentration, but is not completely dependent on the addition of Mn2+)
Inhibitors (-): H2O2 (an increase of the hydrogen peroxide concentration of more than 0.1 mM leads to a continuous activity decrease)
KM: 0.037 mM for 2,2'-azino-bis(3-ethylbenzothiazoline-6-sulfonic acid) (at pH 4.0 and 30°C); 1.025 mM for Mn2+ (at pH 3.5 and 30°C)
kcat: 6.8 s-1 for 2,2'-azino-bis(3-ethylbenzothiazoline-6-sulfonic acid) (at pH 4.0 and 30°C); 7.2 s-1 for Mn2+ (at pH 3.5 and 30°C)
kcat/KM: 7 mM-1 s-1 for Mn2+ (at pH 3.5 and 30°C); 184 mM-1 s-1 for 2,2'-azino-bis(3-ethylbenzothiazoline-6-sulfonic acid) (at pH 4.0 and 30°C)
Source tissue: mycelium
Subunits: x * 61000, recombinant enzyme, SDS-PAGE; x * 45000, native enzyme, SDS-PAGE; x * 54900, SDS-PAGE, recombinant enzyme, calculated from amino acid sequence
pH optimum: 3.5
pH range: 3-5 (more than 50% of activity is conserved between pH 3.0 and 5.0. At lower or higher pH values, less than 25% of activity remains)
Temperature optimum: 40 °C
pI: 6.7 (isoelectric focusing)
pH stability: 2-5.5 (the enzyme activity is more than 90% between pH 2.0 and 5.5 after 1 h of incubation)
Thermal stability: 20-60 °C (the enzyme is relatively stable at temperatures from 20 to 60°C with a residual activity of more than 80%. At higher temperatures, a high loss of activity is observed due to protein denaturation, resulting in residual activities of less than 5%)
Cloning: expressed in Komagataella pfaffii GS115 cells
Purification: HiTrap SP Sepharose column chromatography
Application: the enzyme can be used as biocatalyst for flavor production
Names used: dye-decolorizing peroxidase; DyP; DyP-type peroxidase; POX